MNXR201137: reaction in the MetaNetX namespace

Reaction: adenosine 3',5'-bisphosphate + 17beta-estradiol 3-O-(3-sulfo-beta-D-glucuronate) + H(+) = 3'-phosphoadenylyl sulfate + 17beta-estradiol 3-O-(beta-D-glucuronate)
Mass and charge balanced.

The same reaction in each source database:
- Rhea 68696: 17beta-estradiol 3-O-(beta-D-glucuronate) + 3'-phosphoadenylyl sulfate = 17beta-estradiol 3-O-(3-sulfo-beta-D-glucuronate) + adenosine 3',5'-bisphosphate + H(+)
